# SNAP25
Organism: Homo sapiens

Complexes listed under this subunit:
SCGN x2, SNAP25 x2 [PDB; PDB:8bav]
SNAP25 x2, ZDHHC17 x2 [PDB; PDB:5w7j, PDB:5w7i]
SNARE complex (HGS, SNAP25, STX13): HGS, SNAP25, STX12 [CORUM, Compleat; PMID 14769786]
SNARE complex STX1B-SNAP25-VAMP1: VAMP1, SNAP25, STX1B [ComplexPortal; PMID 29139159, 26635000, 14755292, 37848589, 20798282]
voltage-gated potassium channel complex: KCNU1, KCNK1, KCNN4, KCNQ3, KCNQ2, KCNJ13, KCNK2, KCNH1, KCNE1, KCNA2, KCNA6, KCNA3, KCNA4, KCNA5, KCNJ1, KCNJ4, KCNJ6, KCNJ5, KCNC1, KCNJ3, KCNQ1, KCNQ4, SNAP25, CNTNAP1, CNTN2, KCNC4, KCNA1, KCNMA1, KCNH2, TNFAIP1, KCNC3, KCTD2, KCNB1, KCNJ8, KCNA10, KCNMB1, KCTD19, LRRC26, KCTD21, KCNT1, KCTD16, KCTD11, KCTD18, KCNV1, KCNT2, KCTD8, KCTD1, KCTD9, KCTD20, KCNMB4, KCNRG, KCTD17, KCTD6, KCNG3, SHKBP1, KCNG4, KCNV2, KCTD4, KCTD13, KCNN1, KCNB2, KCTD12, KCNS1, KCTD7, KCNC2, KCNA7, KCTD15, KCTD14, KCNS3, KCTD10, KCNF1, KCNMB3, KCNJ16, KCNQ5, KCNIP2, KCND1, KCTD5, KCND2, CNTNAP2, KCNG1, KCNE5, KCNG2, KCND3, HCN2, KCNS2, KCNJ14, KCNH4, KCNK6, KCTD3, KCNMB2, KCNE2 [Compleat; PMID 10455180, 10624965, 18796614, 8834003, 9592090, 10493825, 8605869, 8051145, 11287421, 7796919, 11060447, 10075682, 9015377, 9630217, 10692449, 8804710, 9738473, 10484328, 7736582, 8781233, 8900283, 7890693, 7573516]